EC 4.2.3.19: ent-kaurene synthase (BRENDA) (part 2 of 3)
Reaction: ent-copalyl diphosphate = ent-kaurene + diphosphate

Jackson, A.J.; Hershey, D.M.; Chesnut, T.; Xu, M.; Peters, R.J. Biochemical characterization of the castor bean ent-kaurene synthase(-like) family supports quantum chemical view of diterpene cyclization (2014), Phytochemistry, 103, 13-21.
Organisms: Ricinus communis
Protein: KS1 (B9T625)
Natural substrates and products: ent-copalyl diphosphate -> ent-kaurene + diphosphate
Localisation: chloroplast
Cloning: expressed in Escherichia coli Top10 cells
Names used: ent-kaurene synthase; KSL1

Zerbe, P.; Chiang, A.; Bohlmann, J. Mutational analysis of white spruce (Picea glauca) ent-kaurene synthase (PgKS) reveals common and distinct mechanisms of conifer diterpene synthases of general and specialized metabolism (2012), Phytochemistry, 74, 30-39.
Organisms: Picea glauca
Natural substrates and products: ent-copalyl diphosphate -> ent-kaurene + diphosphate (ent-copalyl diphosphate is converted in an ionization-initiated (class I) reaction that involves formation of a pimarenyl carbocation intermediate, followed by secondary cyclization to a beyeranyl cation which undergoes ring rearrangement and deprotonation to form the tetracyclic ent-kaurene)
Cloning: expressed in Escherichia coli BL21DE3-C41 cells
Purification: HisSpinTrap column chromatography
Names used: class I diTPS ent-kaurene synthase

Zhou, K.; Xu, M.; Tiernan, M.; Xie, Q.; Toyomasu, T.; Sugawara, C.; Oku, M.; Usui, M.; Mitsuhashi, W.; Chono, M.; Chandler, P.M.; Peters, R.J. Functional characterization of wheat ent-kaurene(-like) synthases indicates continuing evolution of labdane-related diterpenoid metabolism in the cereals (2012), Phytochemistry, 84, 47-55.
Organisms: Hordeum vulgare, Triticum aestivum
Protein: TaKSL6 (G9M5S9) [Triticum aestivum]
Natural substrates and products: ent-copalyl diphosphate -> ent-kaurene + diphosphate [Hordeum vulgare, Triticum aestivum]
Names used: KSL6 [Triticum aestivum]

Zerbe, P.; Rodriguez, S.M.; Mafu, S.; Chiang, A.; Sandhu, H.K.; ONeil-Johnson, M.; Starks, C.M.; Bohlmann, J. Exploring diterpene metabolism in non-model species transcriptome-enabled discovery and functional characterization of labda-7,13E-dienyl diphosphate synthase from Grindelia robusta (2015), Plant J., 83, 783-793 .
Organisms: Grindelia hirsutula
Protein: A0A0H4SPM5 (gumweed)
Natural substrates and products: ent-copalyl diphosphate -> ent-kaurene + diphosphate
Cloning: expressed in Escherichia coli BL21DE-C41 cells
Purification: Ni-NTA column chromatography
Names used: TPS4

Yamamura, Y.; Taguchi, Y.; Ichitani, K.; Umebara, I.; Ohshita, A.; Kurosaki, F.; Lee, J.B. Characterization of ent-kaurene synthase and kaurene oxidase involved in gibberellin biosynthesis from Scoparia dulcis (2018), J. Nat. Med., 72, 456-463 .
Organisms: Scoparia dulcis
Protein: KS (F6M9X0)
Natural substrates and products: ent-copalyl diphosphate -> ent-kaurene + diphosphate
Function: evolution (the enzyme is a class I diterpene synthase); metabolism (gibberellins (GAs) are ubiquitous diterpenoids in higher plants, whereas some higher plants produce unique species-specific diterpenoids. In gibberellins biosynthesis, ent-kaurene synthase and ent-kaurene oxidase are key players which catalyze early step(s) of the cyclization and oxidation reactions); metabolism (the enzyme is involved in gibberellin biosynthesis); physiological function (enzyme SdKS catalyzes a cyclization reaction from ent-copalyl diphosphate to ent-kaurene and is a key enzyme in the gibberellins biosynthesis)
Source tissue: leaf; relative transcript levels of SdCPS1, SdKS, SdKO1, and SdKO2 are determined in young and mature leaves, upper and lower stems, roots, and lateral roots of Scoparia dulcis; root; root (the SdKS gene is mainly expressed in the root and lateral root systems, which are elongating tissues, quantitative real-time PCR expression analysis); stem
Cloning: expressed in Escherichia coli C41 (DE3) cells; gene KS, phylogenetic tree, quantitative real-time PCR expression analysis, functional recombinant expression in Escherichia coli strain C41(DE3), GC-MS analysis of diterpene products from hexane extracts of recombinant Escherichia coli harboring the pSdGGeC and pSdKS vectors
Names used: ent-KS; SdKS

Su, P.; Tong, Y.; Cheng, Q.; Hu, Y.; Zhang, M.; Yang, J.; Teng, Z.; Gao, W.; Huang, L. Functional characterization of ent-copalyl diphosphate synthase, kaurene synthase and kaurene oxidase in the Salvia miltiorrhiza gibberellin biosynthetic pathway (2016), Sci. Rep., 6, 23057 .
Organisms: Salvia miltiorrhiza
Protein: KS (A0A0U4CDK4)
Natural substrates and products: ent-copalyl diphosphate -> ent-kaurene + diphosphate
Function: evolution (the enzyme is a monofunctional class I diTPS); metabolism (the enzyme catalyzes a step in the gibberellin biosynthetic pathway. The tanshinone biosynthetic pathway is uniquely initiated by a sequential pair of cyclization reactions catalyzed by SmCPS1 and SmKSL1 to produce abietane miltiradiene. Enzyme SmCPSent catalyzes the cyclization of geranylgeranyl diphosphate to ent-copalyl diphosphate (ent-CPP), which is converted to ent-kaurene by ent-kaurene synthase, SmKS. ent-Kaurene oxidase (SmKO) then catalyzes the three-step oxidation of ent-kaurene to ent-kaurenoic acid); the enzyme amino acid sequence contains a DDFFD motif but lacks the DxDD motif, indicating that SmKS is a plant KS protein with monofunctional class I diTPS activity
Localisation: plastid (the enzyme sequence contains a plastid transit peptide sequence, the first 27 N-terminal amino acids rich in serine and threonine (22%))
Source tissue: hairy root; root
Post-translational modification: proteolytic modification (the enzyme sequence contains a plastid transit peptide sequence, which is cleaved off for enzyme maturation)
Variants: construction of a SmKS-SmCPSent fusion enzyme (CPSent is ent-copalyl diphosphate synthase, EC 5.5.1.13), which improves the ent-kaurene precursor supply in transformed Saccharomyces cerevisiae strain SGH5 (BY-T20/pESC-Trp::SmKS-SmCPSent/SmKO + pESC-Leu::SmCPR1)
Cloning: SmKS DNA and amino acid sequence determination and analysis of full-length enzyme from cDNA, sequence comparisons and phylogenetic analysis and tree, recombinant enzyme expression in Saccharomyces cerevisiae strain BY-T20
Names used: kaurene synthase; SmKS

Mukherjee, A. Computational study of a bifunctional ent-kaurene synthase from Physcomitrella patens (Hedw.) Bruch and Schimp. An insight into the origin of terpenoid biosynthesis in plants (2015), Acta Bot. Gallica, 162, 139-152 .
Organisms: Physcomitrium patens
Natural substrates and products: ent-copalyl diphosphate -> 16alpha-hydroxykaurane + ent-kaurene + diphosphate
Names used: CPS/KS (bifunctional enzyme with terpene synthase and ent-kaurene synthase activities)

Tezuka, D.; Ito, A.; Mitsuhashi, W.; Toyomasu, T.; Imai, R. The rice ent-kaurene synthase like 2 encodes a functional ent-beyerene synthase (2015), Biochem. Biophys. Res. Commun., 460, 766-771 .
Organisms: Oryza sativa
Protein: cultivar Yukihikari
Natural substrates and products: ent-copalyl diphosphate -> ent-beyerene + ent-kaurene + diphosphate
Function: physiological function (the enzyme is involved in defense mechanisms in rice roots)
Expression: up-regulated (kaurene synthase-like 2 is drastically induced in roots by 0.1 mM methyl jasmonate treatment)
Source tissue: root
Cloning: expressed in Escherichia coli BL21 cells
Purification: glutathione-affinity column chromatography
Names used: ent-beyerene synthase; ent-kaurene synthase like 2; KSL2

Mafu, S.; Potter, K.C.; Hillwig, M.L.; Schulte, S.; Criswell, J.; Peters, R.J. Efficient heterocyclisation by (di)terpene synthases (2015), Chem. Commun. (Camb.), 51, 13485-13487 .
Organisms: Arabidopsis thaliana, Oryza sativa, Sinorhizobium fredii, Fusarium fujikuroi, Fusarium fujikuroi CBS 195.34 / IMI 58289 / NRRL A-6831, Physcomitrium patens
Protein: CPS/KS (S0EA85) (i.e. Gibberella fujikuroi) [Fusarium fujikuroi, Fusarium fujikuroi CBS 195.34 / IMI 58289 / NRRL A-6831]; CPS/KS (A5A8G0) [Physcomitrium patens]
Natural substrates and products: ent-copalyl diphosphate -> ent-kaurene + diphosphate [Arabidopsis thaliana, Oryza sativa, Sinorhizobium fredii, Physcomitrium patens, Fusarium fujikuroi, Fusarium fujikuroi CBS 195.34 / IMI 58289 / NRRL A-6831]
Substrates and products: 8alpha-hydroxy-copalyl diphosphate -> ent-13-epi-manoyl oxide + diphosphate (produced by recombinant Arabidopsis thaliana ent-copalyl diphosphate synthase mutant H263A) [Physcomitrium patens]; 8beta-hydroxy-ent-copalyl diphosphate -> ent-13-epi-manoyl oxide + ent-kaurene + diphosphate [Arabidopsis thaliana, Oryza sativa]
Function: evolution (the enzyme is a class I diterpene cyclase) [Physcomitrium patens, Fusarium fujikuroi]; the production of manoyl oxide proceeds from a substrate wherein oxygen is already present in the form of a hydroxyl group added during bicyclization of the general diterpenoid precursor (E,E,E)-geranylgeranyl diphosphate (GGPP) to 8alpha-hydroxy-copalyl diphosphate catalysed by recombinant Arabidopsis thaliana ent-copalyl diphosphate synthase mutant H263A, EC 5.5.1.13. 8alpha-Hydroxy-copalyl diphosphate is then converted to ent-13-epi-manoyl oxide by the modified ent-kaurene synthase function of enzyme FfCPS/KS mutant H212A [Fusarium fujikuroi]; the production of manoyl oxide proceeds from a substrate wherein oxygen is already present in the form of a hydroxyl group added during bicyclization of the general diterpenoid precursor (E,E,E)-geranylgeranyl diphosphate (GGPP) to 8alpha-hydroxy-copalyl diphosphate catalysed by recombinant Arabidopsis thaliana ent-copalyl diphosphate synthase mutant H263A, EC 5.5.1.13. 8alpha-Hydroxy-copalyl diphosphate is then converted to ent-13-epi-manoyl oxide by the modified ent-kaurene synthase function of enzyme PpCPS/KS mutant H302A [Physcomitrium patens]
Variants: H212A (the mutant shows altered substrate specificity compared to wild-type, the single histidine to alanine mutation converts FfCPS/KS into a bifunctional ent-13-epi-manoyl oxide synthase) [Fusarium fujikuroi]; H302A (the mutant efficiently produces ent-13-epi-manoyl oxide from geranylgeranyl diphosphate) [Physcomitrium patens]; H302A (the mutant shows altered substrate specificity compared to wild-type, the single histidine to alanine mutation converts PpCPS/KS into a bifunctional ent-13-epi-manoyl oxide synthase) [Physcomitrium patens]
Cloning: recombinant expression of enzyme mutant H212A in Escherichia coli [Fusarium fujikuroi]; recombinant expression of enzyme mutant H302A in Escherichia coli [Physcomitrium patens]
Purification: recombinant enzyme mutant H212A from Escherichia coli [Fusarium fujikuroi]; recombinant enzyme mutant H302A from Escherichia coli [Physcomitrium patens]
Names used: bifunctional CPS/KS [Physcomitrium patens, Fusarium fujikuroi]; copalyl diphosphate/kaurene synthase [Physcomitrium patens, Fusarium fujikuroi]; FfCPS/KS [Fusarium fujikuroi]; PpCPS/KS [Physcomitrium patens]

Jia, M.; Peters, R.J. Extending a single residue switch for abbreviating catalysis in plant ent-kaurene synthases (2016), Front. Plant Sci., 7, 1765 .
Organisms: Arabidopsis thaliana, Marchantia polymorpha subsp. ruderalis, Oryza sativa Japonica Group, Physcomitrium patens, Picea glauca, Selaginella moellendorffii
Protein: GA2 (Q9SAK2) [Arabidopsis thaliana]; A0A176VPW0 [Marchantia polymorpha subsp. ruderalis]; KS1 (Q0JA82) [Oryza sativa Japonica Group]; CPS/KS (A5A8G0) [Physcomitrium patens]; KS (D2XEB3) [Picea glauca]; A0A077JGG8 [Selaginella moellendorffii]
Reaction and mechanism: ent-copalyl diphosphate = ent-kaurene + diphosphate (cyclization mechanism catalyzed by KSs and the Ile mutants, via ent-pimar-15-en-8-yl, ent-beyeran-16-yl, and ent-kauran-16-yl intermediates, detailed overview) [Physcomitrium patens, Arabidopsis thaliana, Selaginella moellendorffii, Oryza sativa Japonica Group, Picea glauca, Marchantia polymorpha subsp. ruderalis]
Natural substrates and products: ent-copalyl diphosphate -> ent-kaur-16-ene + 6alpha-hydroxy-ent-kaurane + diphosphate [Physcomitrium patens]; ent-copalyl diphosphate -> ent-kaur-16-ene + diphosphate [Physcomitrium patens, Arabidopsis thaliana, Selaginella moellendorffii, Oryza sativa Japonica Group, Picea glauca, Marchantia polymorpha subsp. ruderalis]
Substrates and products: ent-copalyl diphosphate -> ent-isokaur-15-ene + diphosphate (enzyme OsKSL5i, via the ent-kauran-16-yl intermediate, overview) [Oryza sativa Japonica Group]; ent-copalyl diphosphate -> ent-kaur-16-ene + diphosphate (almost exclusive production of ent-kaurene and 16alpha-hydroxy-ent-kaur-ene by the wild-type PpCPS/KS enzyme, while mutant I741T shows ent-pimara-8(14),15-diene synthase activity, EC 4.2.3.30) [Physcomitrium patens]; ent-copalyl diphosphate -> ent-kaur-16-ene + diphosphate (almost exclusive production of ent-kaurene by the wild-type MpKS enzyme, while mutant I645T shows ent-pimara-8(14),15-diene synthase activity, EC 4.2.3.30) [Marchantia polymorpha subsp. ruderalis]; ent-copalyl diphosphate + H2O -> 16alpha-hydroxy-ent-kaur-ene + diphosphate (almost exclusive production of ent-kaurene and 16alpha-hydroxy-ent-kaur-ene by the wild-type PpCPS/KS enzyme, while mutant I741T shows ent-pimara-8(14),15-diene synthase activity, EC 4.2.3.30) [Physcomitrium patens]; GC-MS analysis of products, overview [Physcomitrium patens, Arabidopsis thaliana, Selaginella moellendorffii, Oryza sativa Japonica Group, Picea glauca, Marchantia polymorpha subsp. ruderalis]
Function: evolution (production of ent-kaurene as a precursor for important signaling molecules such as the gibberellins seems to have arisen early in plant evolution, with corresponding cyclase(s) present in all land plants (i.e., embryophyta). The relevant enzymes seem to represent fusion of the class II diterpene cyclase that produces the intermediate ent-copalyl diphosphate (ent-CPP) and the subsequently acting class I diterpene synthase that produces ent-kaurene, although the bifunctionality of the ancestral gene is only retained in certain early diverging plants, with gene duplication and sub-functionalization leading to distinct ent-CPP synthases and ent-kaurene synthases (KSs) generally observed) [Physcomitrium patens, Arabidopsis thaliana, Selaginella moellendorffii, Oryza sativa Japonica Group, Picea glauca, Marchantia polymorpha subsp. ruderalis]; malfunction (substitution of threonine for a conserved isoleucine has been shown to short-circuit the complex bicyclization and rearrangement reaction catalyzed by ent-kaurene synthases (KSs) after initial cyclization, leading to predominant production of ent-pimaradiene, at least in KSs from angiosperms. This effect extends to KSs from earlier diverging plants (i.e., bryophytes), including a bifunctional/KS. A dramatic effect of this single residue switch on product outcome to electrostatic stabilization of the ent-pimarenyl carbocation intermediate formed upon initial cyclization by the hydroxyl introduced by threonine substitution is paralleled by similar effects from substitution of alanine) [Physcomitrium patens, Arabidopsis thaliana, Selaginella moellendorffii, Oryza sativa Japonica Group, Picea glauca, Marchantia polymorpha subsp. ruderalis]; metabolism (the enzyme produces the diterpene ent-kaur-16-ene, which in vascular plants (i.e., tracheophytes) serves as an intermediate in biosynthesis of the gibberellin phytohormones. Production of ent-kaur-16-ene from the general diterpenoid precursor (E,E,E)-geranylgeranyl diphosphate (GGPP) proceeds via two distinct bicyclization reactions. The first is catalyzed by copalyl diphosphate synthases (CPSs, EC 5.5.1.13) that are representative of class II diterpene cyclases and produce ent-copalyl diphosphate. This is then subsequently further cyclized and rearranged by ent-kaurene synthases (KSs)) [Physcomitrium patens, Arabidopsis thaliana, Selaginella moellendorffii, Oryza sativa Japonica Group, Picea glauca, Marchantia polymorpha subsp. ruderalis]; the hydroxyl group of the Thr638 side chain enables occasional addition of water [Arabidopsis thaliana]; the hydroxyl group of the Thr664 side chain enables occasional addition of water [Oryza sativa Japonica Group]; physiological function (the enzyme produces the diterpene ent-kaur-16-ene, which in vascular plants (i.e., tracheophytes) serves as an intermediate in biosynthesis of the gibberellin phytohormones) [Physcomitrium patens, Arabidopsis thaliana, Selaginella moellendorffii, Oryza sativa Japonica Group, Picea glauca, Marchantia polymorpha subsp. ruderalis]
Localisation: chloroplast [Physcomitrium patens, Arabidopsis thaliana, Selaginella moellendorffii, Oryza sativa Japonica Group, Picea glauca, Marchantia polymorpha subsp. ruderalis]
Variants: I368A (the mutant produces ent-pimara-8(14),15-diene, ent-kaur-16-ene, 8alpha-hydroxy-ent-pimara-15-ene, and ent-pimara-7,15-diene from ent-copalyl diphosphate) [Arabidopsis thaliana]; I368S (the mutant produces ent-pimara-8(14),15-diene and 8alpha-hydroxy-ent-pimara-15-ene from ent-copalyl diphosphate) [Arabidopsis thaliana]; I368T (the mutant produces ent-pimara-8(14),15-diene from ent-copalyl diphosphate) [Arabidopsis thaliana]; I368V (the mutant produces ent-kaur-16-ene from ent-copalyl diphosphate) [Arabidopsis thaliana]; I619A (site-directed mutagenesis, the mutant shows altered product spectrum compared to the wild-type enzyme) [Picea glauca]; I638A (site-directed mutagenesis, the mutant shows altered product spectrum compared to the wild-type enzyme, the mutant produces a mixture of four products, pedominantly ent-pimara-8(14),15-diene, and a small amount of the double bond isomer ent-pimara-7,15-diene, and variable amounts of ent-kaur-16-ene, as well as substantial amounts of 8a-hydroxy-ent-pimar-15-ene) [Arabidopsis thaliana]; I638S (site-directed mutagenesis, the mutant shows altered product spectrum compared to the wild-type enzyme, the mutant produces a mixture of four products, pedominantly ent-pimara-8(14),15-diene, and a small amount of the double bond isomer ent-pimara-7,15-diene, and variable amounts of ent-kaur-16-ene, as well as substantial amounts of 8a-hydroxy-ent-pimar-15-ene) [Arabidopsis thaliana]; I638T (site-directed mutagenesis, the mutant shows altered product spectrum compared to the wild-type enzyme, the mutant produces a mixture of four products, pedominantly ent-pimara-8(14),15-diene, and small amounts of the double bond isomer ent-pimara-7,15-diene and 8a-hydroxy-ent-pimar-15-ene, and variable amounts of ent-kaur-16-ene) [Arabidopsis thaliana]; I638V (site-directed mutagenesis, the mutant shows unaltered product spectrum compared to the wild-type enzyme and produces just ent-kaur-16-ene) [Arabidopsis thaliana]; I645T (site-directed mutagenesis, the mutant shows altered product spectrum compared to the wild-type enzyme, the mutant produces almost entirely ent-pimara-8(14),15-diene, reaction of EC 4.2.3.30) [Marchantia polymorpha subsp. ruderalis]; I645T (the mutant produces ent-pimara-8(14),15-diene from ent-copalyl diphosphate) [Marchantia polymorpha subsp. ruderalis]; I664A (site-directed mutagenesis, the mutant shows altered product spectrum compared to the wild-type enzyme, the mutant produces significant amounts of 8alpha-hydroxy-ent-pimara-15-ene generated by addition of water prior to deprotonation, it also produces ent-copalol, the dephosphorylated derivative of ent-copalyl diphosphate) [Oryza sativa Japonica Group]; I664S (site-directed mutagenesis, the mutant shows altered product spectrum compared to the wild-type enzyme, the mutant produces significant amounts of 8alpha-hydroxy-ent-pimara-15-ene generated by addition of water prior to deprotonation, it also produces ent-copalol, the dephosphorylated derivative of ent-copalyl diphosphate) [Oryza sativa Japonica Group]; I664T (site-directed mutagenesis, the mutant shows altered product spectrum compared to the wild-type enzyme, the mutant produces high amounts of ent-pimara-8(14),15-diene, it also produces ent-copalol, the dephosphorylated derivative of ent-copalyl diphosphate) [Oryza sativa Japonica Group]; I664V (site-directed mutagenesis, the mutant shows altered product spectrum compared to the wild-type enzyme, the mutant produces ent-isokaurene and ent-copalol, the dephosphorylated derivative of ent-copalyl diphosphate) [Oryza sativa Japonica Group]; I741T (site-directed mutagenesis, the mutant shows altered product spectrum compared to the wild-type enzyme, the mutant produces almost entirely ent-pimara-8(14),15-diene, reaction of EC 4.2.3.30) [Physcomitrium patens]; I741T (the mutant produces ent-pimara-8(14),15-diene from ent-copalyl diphosphate) [Physcomitrium patens]
pH optimum: 7 (assay at) [Physcomitrium patens, Arabidopsis thaliana, Selaginella moellendorffii, Oryza sativa Japonica Group, Picea glauca, Marchantia polymorpha subsp. ruderalis]
Temperature optimum: 37 °C (assay at) [Physcomitrium patens, Arabidopsis thaliana, Selaginella moellendorffii, Oryza sativa Japonica Group, Picea glauca, Marchantia polymorpha subsp. ruderalis]
Cloning: expressed in Escherichia coli OverExpress C41 cells [Physcomitrium patens, Arabidopsis thaliana, Selaginella moellendorffii, Oryza sativa Japonica Group, Picea glauca, Marchantia polymorpha subsp. ruderalis]; sequence comparisons, recombinant expression of wild-type and mutant enzymes in Escherichia coli strain C41(DE3) [Physcomitrium patens, Arabidopsis thaliana, Oryza sativa Japonica Group, Picea glauca, Marchantia polymorpha subsp. ruderalis]; sequence comparisons, recombinant expression of wild-type enzyme in Escherichia coli strain C41(DE3) [Selaginella moellendorffii]
Purification: recombinant wild-type and mutant enzymes from Escherichia coli strain C41(DE3) [Physcomitrium patens, Arabidopsis thaliana, Oryza sativa Japonica Group, Picea glauca, Marchantia polymorpha subsp. ruderalis]; recombinant wild-type enzyme from Escherichia coli strain C41(DE3) [Selaginella moellendorffii]
Names used: (-)-ent-kaurene synthase [Picea glauca]; AtKS [Arabidopsis thaliana]; bifunctional CPS/KS [Physcomitrium patens, Selaginella moellendorffii]; ent-kaur-16-ene synthase [Arabidopsis thaliana, Oryza sativa Japonica Group]; KS1A (UniProt) [Oryza sativa Japonica Group]; KSL5 [Oryza sativa Japonica Group]; MpKS [Marchantia polymorpha subsp. ruderalis]; PgKS [Picea glauca]; PpCPS/KS [Physcomitrium patens]; SmKS [Selaginella moellendorffii]

Kong, M.K.; Kang, H.J.; Kim, J.H.; Oh, S.H.; Lee, P.C. Metabolic engineering of the Stevia rebaudiana ent-kaurene biosynthetic pathway in recombinant Escherichia coli (2015), J. Biotechnol., 214, 95-102 .
Organisms: Stevia rebaudiana
Protein: KS1-1 (Q9XEH9)
Natural substrates and products: ent-copalyl diphosphate -> ent-kaurene + diphosphate; ent-copalyl diphosphate -> ent-kaur-ene + diphosphate
Function: physiological function (geranylgeranyl diphosphate (GGPP) is an essential precursor in the biosynthesis of several diterpenes including ent-kaurene via formation of ent-copalyl diphosphate. Effect of isoprenoid precursors on ent-copalyl diphosphate and ent-kaurene production, ent-kaurene is quantified using GC-MS analysis)
Localisation: chloroplast
Source tissue: leaf
Variants: a synthetic ent-kaurene module, expressing Stevia rebaudiana CPPS and KS, and Rhodobacter sphaeroides GGPPS (crtE gene), is constructed for ent-kaurene production in diverse Escherichia coli strains, best in strain MG1655, method optimization, several crtE genes from Rhodobacter species are validated, overview
pH optimum: 6.8 (assay at)
Temperature optimum: 30 °C (assay at)
Cloning: expressed in Escherichia coli BL21 (DE3) and MG1655 cells; gene KS1, a synthetic ent-kaurene module, expressing Stevia rebaudiana CPPS and KS, and Rhodobacter sphaeroides GGPPS (crtE gene), is constructed for ent-kaurene production in diverse Escherichia coli strains, best in strain MG1655
Purification: HisTrap column chromatography
Names used: KS1-1

Jackson, A.; Hershey, D.; Chesnut, T.; Xu, M.; Peters, R. Biochemical characterization of the castor bean ent-kaurene synthase(-like) family supports quantum chemical view of diterpene cyclization (2014), Phytochemistry, 103, 13 .
Organisms: Ricinus communis
Protein: KSL3 (B9SIL7)
Reaction and mechanism: ent-copalyl diphosphate = ent-kaurene + diphosphate (cyclization mechanism derived from quantum chemical calculation for the formation of ent-kaurene and related diterpenes, overview)
Natural substrates and products: ent-copalyl diphosphate -> ent-kaur-ene + diphosphate; ent-copalyl diphosphate -> ent-trachylobane + diphosphate
Substrates and products: ent-copalyl diphosphate -> ent-kaurene + diphosphate; the enzyme forms ent-kaurene via 4 consecutive intermediates (i.e. ent-pimarenyl, ent-beyeranyl, ent-trachylobanyl, and ent-kauranyl), three of which can be the precursor for different diterpenes other than ent-kaurene, overview. Enzyme product analysis by GC-MS. No production of ent-beyerene or ent-atiserene by isozymes RcKSL1 and RcKSL2
Metals and ions: Mg2+ (isozyme RcKSL2 contains a significant deviation from the usually well-conserved (N/D)Dxx(S/T)xxxE sequence that serves as a secondary Mg2+ binding motif)
Function: evolution (plants have extensively diversified their arsenal of labdane-related diterpenoids (LRDs), in part via gene duplication and neo-functionalization of the ancestral ent-kaurene synthase (KS) required for gibberellin metabolism. Ricinus communis contains 4 RcKSL isozymes, molecular phylogenetic analysis indicates that RcKSL1 is significantly more closely related to dicotyl ent-kaurene synthases (KSs), while the other three, RcKSL2-4, cluster separately. RcKSL2-4 are in close proximity to each other, within a region of 65 kb, with RcKSL2 and 4 occurring as a tandem gene pair. RcKSL1 is the only isozyme to react with ent-CPP producing small amounts of ent-kaurene, and is referred to as RcKS1. Both RcKSL2 and RcKSL3 also are selectively reacting with ent-CPP with RcKSL2 producing primarily ent-trachylobane (70%) as well as smaller amounts of ent-kaurene (30%), and RcKSL3 producing ent-sandaracopimaradiene (94%) (EC 4.2.3.29) along with small amounts of ent-labdatriene (3%) and ent-pimaradiene (3%). RcKSL4 seems to be inactive, with no products evident from any substrate, but upon synthesis of a codon-optimized gene for the corrected aa sequence and functional analysis, RcKSL4 selectively reacts with ent-CPP and produces largely ent-beyerene (95%) along with very small amounts of ent-atiserene (4%) and ent-kaurene (1%). The enzymes belong to the terpene synthase family); physiological function (plants have extensively diversified their arsenal of labdane-related diterpenoids (LRDs), in part via gene duplication and neo-functionalization of the ancestral ent-kaurene synthase (KS) required for gibberellin metabolism)
Localisation: chloroplast
Variants: A676T (site-directed mutagenesis of isozyme RcKSL2, mutation of the catalytically important residue results in 60fold increased product amount composed of essentially the same mix of ent-trachylobane and ent-kaurene as observed for the wild-type enzyme)
Cloning: isozyme determination and phylogenetic analysis and tree, sequence comparisons, overview. Synthetic RcKS(L) isozymes are truncated to remove the N-terminal plastid-directing transit peptide sequences, they are individually subcloned into compatible expression vectors and each coexpressed with either the geranylgeranyl phosphate synthase (GGPS), or the GGPS along with a CPS (EC 5.5.1.13) for recombinant expression in Escherichia coli
Names used: ent-kaurene synthase B; KS(-like) enzyme; KS(L); RcKS(L); RcKS1; RcKSL1; RcKSL2; RCOM_0823080

Zhan, X.; Bach, S.S.; Hansen, N.L.; Lunde, C.; Simonsen, H.T. Additional diterpenes from Physcomitrella patens synthesized by copalyl diphosphate/kaurene synthase (PpCPS/KS) (2015), Plant Physiol. Biochem., 96, 110-114 .
Organisms: Physcomitrium patens
Protein: CPS/KS (A5A8G0)
Natural substrates and products: ent-copalyl diphosphate -> ent-beyerene + diphosphate; ent-copalyl diphosphate -> ent-kaur-15-ene + diphosphate; ent-copalyl diphosphate -> ent-kaur-16-ene + diphosphate; ent-copalyl diphosphate -> ent-sandaracopimaradiene + diphosphate; ent-copalyl diphosphate + H2O -> 16-hydroxy-ent-kaurene + diphosphate; the bifunctional diterpene synthase PpCPS/KS catalyzes both the reactions of ent-copalyl diphosphate synthase, EC 5.5.1.13, and ent-kaurene synthase. Enzyme CPS produces the precursor for several different diterpenes formed by ent-kaurene synthase, i.e. ent-beyerene, ent-sandaracopimaradiene, ent-kaur-15-ene, ent-kaur-16-ene, and 16-hydroxy-ent-kaurene, via three carbocation intermediates, mechanism, overview. PpCPS/KS is a multiproduct enzyme
Substrates and products: the bifunctional diterpene synthase PpCPS/KS catalyzes both the reactions of ent-copalyl diphosphate synthase and ent-kaurene synthase, EC 4.2.3.19
Function: evolution (PpCPS/KS is a multiproduct enzyme. It is one of the evolutionary earliest occurring plant diterpene synthases. Thus, PpCPS/KS may have been a multiproduct platform for later evolved diterpene synthases in plants); physiological function (copalyl diphosphate/kaurene synthase from the moss Physcomitrella patens (PpCPS/KS) is a bifunctional diterpene synthase and catalyses the formation of at least four diterpenes, including ent-beyerene, ent-sandaracopimaradiene, ent-kaur-16-ene, and 16-hydroxy-ent-kaurene)
Cloning: gene PHYPA_009773, recombinant expression in Escherichia coli strain C41, transient expression of PpCPSKS with the suppressor of silencing P19 in leafs of 4-weeks-old Nicotiana benthamiana via Agrobacterium tumefaciens strain AGL-1 mediated transformation
Names used: copalyl diphosphate/kaurene synthase; PpCPS/KS

Miyazaki, S.; Toyoshima, H.; Natsume, M.; Nakajima, M.; Kawaide, H. Blue-light irradiation up-regulates the ent-kaurene synthase gene and affects the avoidance response of protonemal growth in Physcomitrella patens (2014), Planta, 240, 117-124 .
Organisms: Physcomitrium patens
Protein: CPS/KS (A5A8G0)
Natural substrates and products: ent-copalyl diphosphate -> ent-kaur-16-ene + diphosphate; ent-copalyl diphosphate + H2O -> 16-hydroxy-ent-kaurene + diphosphate
Function: malfunction (caulonemal differentiation in a Physcomitrella patens mutant with a disrupted bifunctional ent-copalyl diphosphate synthase/ent-kaurene synthase (PpCPS/KS) gene is suppressed under red light, and is recovered by application of ent-kaurene and ent-kaurenoic acid. Although avoidance of the blue light source is not observed in the ent-kaurene deficient mutant protonemata, chloronemal growth toward a blue-light source in the mutant is suppressed by application of ent-kaurenoic acid, and the growth is rescued to that in the wild type); physiological function (the moss Physcomitrella patens possesses parts of the gibberellins biosynthetic pathway, from geranylgeranyl diphosphate to ent-kaurenoic acid, but no gibberellins are found in this species. Derivatives of ent-kaurenoic acid, not gibberellins, might act as endogenous developmental regulators. Blue light regulates ent-kaurene biosynthesis and avoidance response to protonemal growth. When protonemata of the wild-type plants are incubated under blue light, the chloronemal filaments grow in the opposite direction to the light source. Regulators derived from ent-kaurenoic acid are strongly involved not only in the growth regulation of caulonemal differentiation under red light, but also in the light avoidance response of chloronemal growth under blue light. In particular, growth under blue light is regulated via the PpCPS/KS gene)
Expression: up-regulated (expression analysis of the PpCPS/KS gene shows that the mRNA level under blue light is rapidly increased and is five times higher than under red light, comparisons of photomorphogenesis of protonema in the wild-type and the A74 enzyme mutant)
Source tissue: chloronema; protonema
Variants: generation of a Physcomitrella patens CPS/KS (PpCPS/KS)-gene disruption mutant strain A74, comparisons of photomorphogenesis of protonema in the wild-type and the A74 enzyme mutant, phenotype, detailed overview
Cloning: gene PHYPA_009773, quantitative real-time PCR and semiquantitative RT-PCR enzyme expression analysis
Names used: copalyl diphosphate/kaurene synthase; ent-kaurene synthase; PHYPA_009773; PpCPS/KS